Pathway figure: Caspases regulate RLR and TLR antiviral signaling
Paper: Caspases control antiviral innate immunity. Huihui Chen, et al. Cell Mol Immunol. 2017 Sep;14(9):736-747. PMC5596246, F4
Automatic matches of the figure's words to Homo sapiens gene names (unchecked): TRIM25, TLR8, TLR7, TLR3, MAVS, TLR9, MYD88, TBK1, TRADD, FADD, RIPK3, RIPK1, IRF3, IRF7

Caption: Caspases regulate RLR and TLR antiviral signaling. RIG-I and Mda-5 recognize viral RNA and associate with MAVS localized in mitochondria and then transduce signal through multiple adapters, leading to the activation of IRF3/7 via the kinase TBK1. Simultaneously, MAVS triggers NF-κB via TRADD, FADD and caspases-8 and -10. In addition, host cells could mount a caspase-3-mediated apoptotic response to some viruses, such as SeV, via MASV. The RNA genomes of viruses internalized in the endosomes are detected by members of the TLR family of receptors, including TLR3, TLR7, TLR8 and TLR9, which recruit adapter proteins, such as TRIF and MyD88. Subsequently, TRIF and MyD88 transduce signals to the downstream transcription factors IRF3/7 and NF-κB via TBK1 and the IKK complex, respectively. Notably, in some cell types, both TRIF and MyD88 can trigger RIPK3 and further form a cell death-inducing complex that includes RIPK1, FADD and caspase-8. Caspase-8 is also reportedly involved in the maturation of pro-IL-18/1β. Caspase-12 could suppress RIG-I signaling by cleaving TRIM25. By inhibiting multiple adapters in the RLR/TLR antiviral signaling pathway, such as TBK1, IRF3, RIPK1 and RIPK3, caspase-8 has even more powerful functions in controlling antiviral innate immunity. MDA-5, melanoma differentiation-associated protein 5; MAVS, mitochondrial antiviral signaling protein; TRIF, TIR-domain-containing adapter-inducing interferon-β MyD88, myeloid differentiation primary response gene; RIPK1, receptor-interacting serine/threonine-protein kinase 1; IKK, inhibitor of NF-κB kinase.
